MNXR153501: reaction in the MetaNetX namespace

Reaction: Cyclopropanated methoxy-meroacid ACP (2 cyclopropane rings) (MNXM7224) + AMP (MNXM728294) = Cyclopropanated methoxy-meroacid AMP (2 cyclopropane rings) (MNXM7225) + acyl carrier protein
Not balanced or not checked.

The same reaction in each source database:
- BiGG FAMPL2: Acyl carrier protein + Cyclopropanated methoxy-meroacid AMP (2 cyclopropane rings) = AMP C10H12N5O7P + H+ + Cyclopropanated methoxy-meroacid ACP (2 cyclopropane rings)
